Pathway figure: The biosynthesis pathway of DON in F
Paper: Screening of Deoxynivalenol Producing Strains and Elucidation of Possible Toxigenic Molecular Mechanism. Xiangfeng Zheng, et al. Toxins (Basel). 2017 Jun;9(6):184. PMC5488034, F6
Text mining of the figure suggests these Homo sapiens genes: INPP5E

Caption: The biosynthesis pathway of DON in F. graminearum. (A) The synthesis pathway of FPP; (B) The synthesis pathway of DON. Gene symbol was marked as FG_*****, gene annotation was shown with the name. Gene expression level represents the data from the RNA-seq.
